Organism: Limosilactobacillus reuteri subsp. suis (strain ATCC 53608 / LMG 31752 / 1063) (Lactobacillus reuteri)

Member: N-acetylglucosaminyltransferase, gene gtf3, UniProt F8KEJ1, EC 2.4.1.-
  3-O-[N-acetyl-alpha-D-glucosaminyl]-L-seryl-[protein] + UDP-N-acetyl-alpha-D-glucosamine = 3-O-[N-acetyl-beta-D-glucosaminyl-(1->6)-N-acetyl-alpha-D-glucosaminyl]-L-seryl-[protein] + UDP + H(+) [RHEA:59860] PMID:30371779
  Evidence for the pathway: experimental (PMID:30371779)
Member: UDP-N-acetylglucosamine--peptide N-acetylglucosaminyltransferase GtfA subunit, gene gtfA, UniProt A0A0S4NM89, EC 2.4.1.-
  L-seryl-[protein] + UDP-N-acetyl-alpha-D-glucosamine = 3-O-[N-acetyl-alpha-D-glucosaminyl]-L-seryl-[protein] + UDP + H(+) [RHEA:59872] PMID:30371779
  Location: Cytoplasm. Cell membrane; Peripheral membrane protein
  Evidence for the pathway: experimental (PMID:30371779)
Member: UDP-N-acetylglucosamine--peptide N-acetylglucosaminyltransferase stabilizing protein GtfB, gene gtfB, UniProt A0A0S4NND9
  Location: Cell membrane; Peripheral membrane protein
  Function: Required for polymorphic O-glycosylation of the serine-rich repeat protein (SRRP) in this bacteria. A stabilizing protein that is part of the accessory SecA2/SecY2 system specifically required to export serine-rich repeat cell wall proteins encoded in the same operon. The GtfA-GtfB complex adds GlcNAc from UDP-GlcNAc to the substrate protein, attaching the first sugar residue. Stabilizes the glycosylation activity of GtfA. Has no N-acetylglucosaminyl transferase activity on its own.
  Evidence for the pathway: experimental (PMID:30371779)

Pathway: protein glycosylation (protein modification) in Limosilactobacillus reuteri subsp. suis (strain ATCC 53608 / LMG 31752 / 1063) (Lactobacillus reuteri).
